Canertinib dihydrochloride (USAN)
KEGG drug D03350

## Properties
  Formula: C24H25ClFN5O3. 2HCl
  Exact mass: 557.1164
  Mol weight: 558.86

## Efficacy
  Antineoplastic, Receptor tyrosine kinase inhibitor

## Targets
  EGFR
  ERBB2 (HER2, CD340)
  ERBB3 (HER3)
  ERBB4 (HER4)

## Pathways of the targets
  MAPK signaling pathway (hsa04010)
  ErbB signaling pathway (hsa04012)
  Calcium signaling pathway (hsa04020)
  Pathways in cancer (hsa05200)

## Interactions
  Drug interaction

## Class
  Antineoplastic
  DG01918  Tyrosine kinase inhibitor
  DG01917  Receptor tyrosine kinase inhibitor

## Classification
  Drug groups > Antineoplastic > DG01918  Tyrosine kinase inhibitor > DG01917  Receptor tyrosine kinase inhibitor
  Target-based classification of drugs > Protein kinases > Receptor tyrosine kinases (RTK) > EGFR family > EGFR
  Target-based classification of drugs > Protein kinases > Receptor tyrosine kinases (RTK) > EGFR family > ERBB2 (HER2, CD340)
  Target-based classification of drugs > Protein kinases > Receptor tyrosine kinases (RTK) > EGFR family > ERBB3 (HER3)
  Target-based classification of drugs > Protein kinases > Receptor tyrosine kinases (RTK) > EGFR family > ERBB4 (HER4)

## Comment
  Treatment of epithelial tumors

## Cross-references
  CAS: 289499-45-2
  PubChem: 17397500
  LigandBox: D03350
